RSC1A1: pathway-derived functional interactions
Reactome functional interaction network. Organism: Homo sapiens.

RSC1A1 inhibits (-) [inhibition] SLC22A2, SLC5A1.